Tet2 (MGI:MGI:2443298)
Organism: Mus musculus
Type: Gene Ontology causal activity model

Annotated activities:
- Tet2 has DNA 5-methylcytosine dioxygenase activity [direct assay: PMID 20639862]
- Tet2 acts causally upstream of or within kidney development [mutant phenotype: PMID 18288583]
- Tet2 acts causally upstream of or within post-embryonic development [mutant phenotype: PMID 18288583]
- Tet2 acts causally upstream of or within hemopoiesis [mutant phenotype: PMID 21873190]
- Tet2 acts causally upstream of or within hematopoietic stem cell homeostasis [mutant phenotype: PMID 21803851]
- Tet2 acts causally upstream of or within hemoglobin metabolic process [mutant phenotype: PMID 21803851]
- Tet2 acts causally upstream of or within spleen development [mutant phenotype: PMID 21803851]
- Tet2 acts causally upstream of or within homeostasis of number of cells [mutant phenotype: PMID 21803851]
- Tet2 acts causally upstream of or within chromosomal 5-methylcytosine DNA demethylation, oxidation pathway [mutant phenotype: PMID 21803851]
- Tet2 acts causally upstream of or within liver morphogenesis [mutant phenotype: PMID 21803851]
- Tet2 acts causally upstream of or within cytosine metabolic process [mutant phenotype: PMID 21803851]
- Tet2 acts causally upstream of or within positive regulation of gene expression via chromosomal CpG island demethylation [direct assay: PMID 20639862]
- Tet2 acts causally upstream of or within myeloid progenitor cell differentiation [mutant phenotype: PMID 21803851]
Other statements:
- Tet2 (located in nucleus) [curator inference: PMID 20639862]